A biochemical reaction

Equation
4-Methylcatechol + Oxygen <=> 2-Hydroxy-5-methyl-cis,cis-muconic semialdehyde

Compounds
Oxygen (C00007, O2)
4-Methylcatechol (C06730, C7H8O2)
2-Hydroxy-5-methyl-cis,cis-muconic semialdehyde (C06760, C7H8O4)

Substrate-product pairs
4-Methylcatechol / 2-Hydroxy-5-methyl-cis,cis-muconic semialdehyde (RC00643)

Pathways
Xylene degradation (map00622)
Metabolic pathways (map01100)
Microbial metabolism in diverse environments (map01120)
Degradation of aromatic compounds (map01220)

Modules
Catechol meta-cleavage, catechol => acetyl-CoA / 4-methylcatechol => propanoyl-CoA (M00569)

The reaction described above: 4-methylcatechol:oxygen 2,3-oxidoreductase(decyclizing)
KEGG reaction R05295

Enzymes
catechol 2,3-dioxygenase (EC 1.13.11.2)

Orthologs
catechol 2,3-dioxygenase (dmpB, xylE, K00446)
catechol 2,3-dioxygenase (catE, K07104)
